Organism: Mus musculus
Source: PhosphoSitePlus regulatory sites

Modified sites with a known effect (5):
- Y146 phosphorylation: KEMHKSGyLSSERLI | domain FERM_M | function: intracellular localization; phosphorylation | process: cell cycle regulation; apoptosis, inhibited; cell growth, altered | note: localization at the plasma membrane; ERK phosphorylation | PMID 18182570; 24385580
- T235 phosphorylation: YEKDDKLtPKIGFPW | domain FERM_C | function: activity, induced; intracellular localization | process: cytoskeletal reorganization | note: The expression of activated variants of ezrin T234D,T566D) did induce a morphological reminiscent of the senescent phenotype. | PMID 12769842
- Y354 phosphorylation: LMLRLQDyEQKTKRA | domain ERM_helical | function: intracellular localization | process: apoptosis, inhibited; cell growth, altered | PMID 18182570; 24385580
- Y478 phosphorylation: PPPPPPVyEPVNYHV | process: carcinogenesis, induced; cell motility, induced; cell growth, induced | PMID 22397367
- T567 phosphorylation: QGRDKYKtLRQIRQG | domain ERM_C | function: activity, induced; molecular association, regulation; intracellular localization; phosphorylation | process: cell growth, inhibited; apoptosis, inhibited; cell motility, altered; autophagy, inhibited; cell motility, inhibited; cytoskeletal reorganization; cell adhesion, inhibited | protein binding: Ezrin (induced); MCF2 (induced) | PMID 12769842; 15196952; 15504914; 15781656; 19890007; 22147261; 24250818; 32154600; 35625669; 9456324

Protein: Ezr (ezrin)
Protein type: Cytoskeletal; Motility/polarity/chemotaxis
UniProt: P26040
